# alkanesulfonate monooxygenase
EC 1.14.14.5
Class: Oxidoreductases > Acting on paired donors, with incorporation or reduction of molecular oxygen > With reduced flavin or flavoprotein as one donor, and incorporation of one atom of oxygen into the other donor
Systematic name: alkanesulfonate,FMNH2:oxygen oxidoreductase
Also called: SsuD; sulfate starvation-induced protein 6; alkanesulfonate,reduced-FMN:oxygen oxidoreductase

[Reaction]
- an alkanesulfonate + FMNH2 + O2 = an aldehyde + FMN + sulfite + H2O

[Reactions in KEGG]
- Methanesulfonic acid + Reduced FMN + Oxygen <=> FMN + Sulfite + H2O + Formaldehyde (R10206)
- Alkanesulfonate + Reduced FMN + Oxygen <=> Aldehyde + FMN + Sulfite + H2O (R07210)

[Substrates]
- alkanesulfonate; FMNH2; O2

[Products]
- aldehyde; FMN; sulfite; H2O

[Pathways]
- Sulfur metabolism (map00920)

[Comment]
- The enzyme from Escherichia coli catalyses the desulfonation of a wide range of aliphatic sulfonates (unsubstituted C1- to C14-sulfonates as well as substituted C2-sulfonates). Does not desulfonate taurine (2-aminoethanesulfonate) or aromatic sulfonates. Does not use FMN as a bound cofactor. Instead, it uses reduced FMN (i.e., FMNH2) as a substrate. FMNH2 is provided by SsuE, the associated FMN reductase (EC 1.5.1.38).

[Orthologs]
- alkanesulfonate monooxygenase (ssuD, msuD, K04091): E. coli ssuD

[History]
- EC 1.14.14.5 created 2002

[References]
- Eichhorn E et al. Characterization of a two-component alkanesulfonate monooxygenase from Escherichia coli. J Biol Chem 274:26639-46 (1999) PMID:10480865
